Reaction class: C1b-C8y:*-C8x:C2c+C6a-C8y+C6a; N2a-N5x:*-C8x:C2c-C8y
KEGG reaction class RC01119 (atom-type changes at the reaction centre, the different atoms and the matched atoms)

[Substrate-product pairs]
Quinolinate / Iminoaspartate

[Reactions]
Quinolinate + 2 H2O + Orthophosphate <=> Iminoaspartate + Glycerone phosphate (R04292)

[Pathways]
Nicotinate and nicotinamide metabolism (rn00760)
Metabolic pathways (rn01100)
Biosynthesis of cofactors (rn01240)

[Orthologs]
quinolinate synthase [EC:2.5.1.72] (K03517)
